A glycan

## Properties
- Mass: 1363.2 (Cer)
- Composition: (Gal)4 (Glc)1 (GlcNAc)2 (LFuc)1 (Cer)1

## Reactions
- UDP-D-galactose + VI2Fuc-nLc6 <=> UDP + G00083 (R06190, EC 2.4.1.37)

## Pathways
- Glycosphingolipid biosynthesis - lacto and neolacto series (map00601)

Name of this glycan: (Gal)4 (Glc)1 (GlcNAc)2 (LFuc)1 (Cer)1
KEGG glycan G00083

## Cross-references
- CCSD:  1482 1483 8590 10508 13644 16361 16863
- GlycomeDB: 1845
- JCGGDB: JCGG-STR009092
- LipidBank: GSG1389
